Organism: Bacillus subtilis 168
Source: SubtiWiki

Genes in order:
1. fecC (BSU_07520): iron/ citrate ABC transporter (binding protein)
2. fecD (BSU_07510): iron/citrate ABC transporter (permease)
3. fecE (BSU_07500): iron/citrate ABC transporter (permease)
4. fecF (BSU_07490): iron/citrate ABC transporter (ATP-binding protein)

Repressed by: fur
Additional members of the walr bindome: walR

Operon: fecC to fecF operon
